# (E)-2-(2-Furyl)-3-(5-nitro-2-furyl)acrylamide
KEGG compound C04621

## Properties
  Formula: C11H8N2O5
  Exact mass: 248.0433
  Mol weight: 248.19

## Reactions
  (E)-2-(2-Furyl)-3-(5-nitro-2-furyl)acrylamide <=> (Z)-2-(2-Furyl)-3-(5-nitro-2-furyl)acrylamide (R04538, EC 5.2.1.6)

## Cross-references
  PubChem: 7211
  ChEBI: 15659
  J-GLOBAL: J2.190C
